ZnO NPs pathways and effects in kidney cells
The role of hypoxia-inducible factor-1α in zinc oxide nanoparticle-induced nephrotoxicity in vitro and in vivo. Yuh-Feng Lin, et al. Part Fibre Toxicol. 2016;13:52. PMC5037597, F8

ZnO NPs pathways and effects in kidney cells. ZnO NPs induce apoptosis and the HIF-1α signaling pathway through ROS generation, eventually leading to nephrotoxicity. Furthermore, ZnO NP-induced autophagy may be mediated by the induction of the HIF-1α signaling pathway. Inhibition of HIF-1α by HIF-1α siRNA increases the cytotoxicity, indicating a protective role of HIF-1α. In addition, CTGF and PAI-1, which are directly regulated by HIF and are related to the renal fibrosis, are increased after ZnO NP treatment
